Network Pharmacology Experiments Show That Emodin Can Exert a Protective Effect on MCAO Rats by Regulating Hif-1A/VEGF-A Signaling
Network Pharmacology Experiments Show That Emodin Can Exert a Protective Effect on MCAO Rats by Regulating Hif-1α/VEGF-A Signaling. Baojiang Lv, et al. ACS Omega. 2022 Jul 5;7(26):22577-22593. PMC9260753, F6

Emodin–target–disease-GO/BP-KEGG signaling pathway network diagram. The green triangle represents emodin, the blue diamond represents the target, the red quadrilateral represents ischemic stroke disease, the purple inverted triangle represents GO rich set of BPs, and the yellow triangle represents the KEGG pathway. There are 114 nodes and 359 edges in the network.

Text mining of the figure suggests these Homo sapiens genes: GSTP1, RIPK2, STS, PTP4A3, ABCB1, XDH, CYP1A2, CA13, AURKB, KDR, MAOA, EGFR, ERBB2, NR1H2, ALOX5, CYP2D6, AHR, CA5B, MAOB, RELA, TNF, CAT, ESR2, CYP3A43, CES2, FTO, CYP2E1, CYP3A4, DRD3, FASN, TLR9, LCK, CA14, BCHE, ABCG2, LDHA, LDHB, CDK6, CYP3A7, CA6, CYP3A5, MIF, AXL, TNKS2, BCL2, CYP1B1
Text mining of the figure suggests these Mus musculus genes: Gstp1, Ripk2, Sts, Ptp4a3, Xdh, Cyp1a2, Aurkb, Kdr, Maoa, Egfr, Erbb2, Nr1h2, Gsta, Alox5, alp, Ahr, Maob, Rela, Tnf, Cat, Esr2, Fto, Cyp2e1, Drd3, Fasn, Tlr9, Lck, Bche, Abcg2, Ldha, Ldhb, Cdk6, Mif, Axl, Tnks2, Bcl2, Cyp1b1
